plantainoside D
Mus musculus, Comparative Toxicogenomics Database, MeSH C516918

Effects on cell and tissue processes:
- plantainoside D results in decreased cellular metabolic process, in Hepatocytes, Cell Line, Transformed (PMID 39862944)
